PON1, paraoxonase 1 (Macaca mulatta)
====================================

Lipid-related gene in the LIPID MAPS Proteome Database (LMP014653). Gene ID 699355. UniProt F7H7J8.

Alternate names: paraoxonase 1;
Map Location: chromosome:3
KEGG pathways: Metabolic pathways
GO function: aryldialkylphosphatase activity (IEA); arylesterase activity (IEA); calcium ion binding (IEA); phospholipid binding (IEA)
GO process: aromatic compound catabolic process (IEA); carboxylic acid catabolic process (IEA); organophosphate catabolic process (IEA); phosphatidylcholine metabolic process (IEA); positive regulation of binding (IEA); positive regulation of cholesterol efflux (IEA); positive regulation of transporter activity (IEA); response to toxic substance (IEA)
GO component: blood microparticle (IEA); extracellular vesicular exosome (IEA); spherical high-density lipoprotein particle (IEA)
Domains: Arylesterase; Paraoxonase1; Six-bladed beta-propeller, TolB-like